Pathway: selenocysteinyl-tRNA(Sec) biosynthesis
Organism: Vibrio parahaemolyticus serotype O3:K6 (strain RIMD 2210633)

Class: Aminoacyl-tRNA biosynthesis

Sub-pathway: L-seryl-tRNA(Sec) from L-serine and tRNA(Sec)
Step 1 of 1: Serine--tRNA ligase, gene serS (VP1108), UniProt Q87QP1, EC 6.1.1.11
  tRNA(Ser) + L-serine + ATP = L-seryl-tRNA(Ser) + AMP + diphosphate + H(+) [RHEA:12292]
  tRNA(Sec) + L-serine + ATP = L-seryl-tRNA(Sec) + AMP + diphosphate + H(+) [RHEA:42580]
  Location: Cytoplasm
  Evidence for the pathway: by sequence model
